Candidate Homo sapiens genes, from OCR of the figure and alias matching: PRKAG2, PRKAA1, PRKAA2, PRKAB1, PRKAB2, PRKAG1, PRKAG3, SIRT1

Caption: Potential mechanism of resveratrol action on metabolic syndrome. Resveratrol (RSV) improves the plasma lipid profile by reducing LDL cholesterol and triglyceride levels and increasing HDL cholesterol levels. In hepatocytes, RSV can increase HMG-CoA reductase activity and potentiate LDL receptor expression to reduce plasma LDL cholesterol. RSV also inhibits the migration of vascular smooth muscle cells, which have important antiatherogenic and antiatherosclerotic effects. RSV can also activate Nrf2, endothelial nitric oxide synthase and other antioxidant response components and attenuate the production of TNFα. RSV induces structural alterations in Keap1 protein, thereby inhibiting it from sequestering Nrf2 in the cytoplasm. Increased cytoplasmic Nrf2 translocate to the nucleus, where it binds the response elements and initiates transcription of multiple antioxidant genes90. Thus, RSV has antioxidative and anti-inflammatory effects. In the vascular endothelium, RSV attenuates the expression of adhesion molecules by inhibiting the NF-κB activation pathway. In vascular macrophages, RSV reduces the formation of foam cells by inhibiting nitric oxide synthase 1 and reducing monocyte chemoattractant protein-1 production. RSV prevents vascular aging by reducing the activity of the renin/angiotensin II system and stimulating the angiotensin-converting enzyme 2/mas receptor axis. RSV also provides additional anti-carcinogenic effects parallel with cardioprotective effects.
Paper: Influence of Resveratrol on the Cardiovascular Health Effects of Chronic Kidney Disease. Jenn-Yeu Song, et al. Int J Mol Sci. 2020 Sep;21(17):6294. PMC7504483, F2
Pathway figure: Mechanism of resveratrol action on metabolic syndrome
